MNXR123251: RXN0-5363.c

Reaction: alpha-lactose (MNXM1104434) = allolactose (MNXM1108189)
Mass and charge balanced.
Compounds:
- alpha-lactose (MNXM1104434; chebi:36219), C12H22O11, charge 0, SMILES OC[C@H]1O[C@@H](O[C@H]2[C@H](O)[C@@H](O)[C@@H](O)O[C@@H]2CO)[C@H](O)[C@@H](O)[C@H]1O
- allolactose (MNXM1108189; chebi:36229), C12H22O11, charge 0, SMILES OC[C@H]1O[C@@H](OC[C@H]2OC(O)[C@H](O)[C@@H](O)[C@@H]2O)[C@H](O)[C@@H](O)[C@H]1O
EC numbers: 3.2.1.-; 5.4.1; 5.4.1.-

The same reaction in each source database:
- MetaCyc RXN0-5363: alpha-lactose <=> allolactose
- ModelSEED rxn26312 (RXN0-5363.c): LACT = allolactose
